Reaction: H+ + NADPH + 2-Oxoglutarate + D-Histidine nicotianamine <-> H2O + NADP+ + 2-[[(1S)-1-Carboxy-3-[[(1R)-1-carboxy-2-(1H-imidazol-5-yl)ethyl]amino]propyl]amino]pentanedioic acid (SABIO-RK)

Pseudomonas aeruginosa: With NAD(+) or NADP(+) as acceptor (EC 1.5.1), cntM (Q9HUX5). Source: Staphylopine, pseudopaline, and yersinopine dehydrogenases: A structural and kinetic analysis of a new functional class of opine dehydrogenase (PMID 29618515).
  - D-Histidine nicotianamine + H+ + NADPH + 2-Oxoglutarate => H2O + 2-[[(1S)-1-Carboxy-3-[[(1R)-1-carboxy-2-(1H-imidazol-5-yl)ethyl]amino]propyl]amino]pentanedioic acid + NADP+; rate law Michaelis-Menten; recombinant; 22 °C; concentration(NADPH) 0.0004 M, kcat 0.016 s^-1, concentration(unknown compound) 2e-06 M